Mimbane hydrochloride (USAN)
KEGG drug D05038

[Properties]
Formula: C20H26N2. HCl
Exact mass: 330.1863
Mol weight: 330.89

[Efficacy]
Analgesic

[Cross-references]
CAS: 5560-73-6
PubChem: 47206765
LigandBox: D05038
NIKKAJI: J244.712F
